Relations of Homo sapiens ZNF532 in Comparative Toxicogenomics Database, through Pathway Commons
This database curates links between chemicals and genes. Its gene-to-gene pairs are inferred by rule, often only because both genes are linked to the same chemical, so the cited papers may not show a direct effect.

ZNF532 has its expression controlled by INS [PMID 28628672]; NOG [PMID 27188386]; TGFB1 [PMID 30165855].
ZNF532 is affected by 17beta-estradiol [PMID 30165855, 31614463]; 2,3,7,8-tetrachlorodibenzodioxine [PMID 21296121]; 3-isobutyl-1-methyl-7H-xanthine [PMID 28628672]; 4,4'-sulfonyldiphenol [PMID 28628672, 31601247]; Delta(9)-tetrahydrocannabinol [PMID 29691375]; FR900359 [PMID 37730182]; acrolein [PMID 32699268]; alpha-pinene [PMID 32699268]; aristolochic acid A [PMID 33212167]; atrazine [PMID 22378314]; benzo[a]pyrene [PMID 27901495, 30157460]; benzo[e]pyrene [PMID 30157460]; bis(2-ethylhexyl) phthalate [PMID 31163220]; bisphenol A [PMID 31601247]; butanal [PMID 26079696]; cadmium atom [PMID 35301059]; crocidolite asbestos [PMID 29523930]; dexamethasone [PMID 28628672]; dorsomorphin [PMID 27188386]; doxorubicin [PMID 29803840]; ethyl methanesulfonate [PMID 23649840]; formaldehyde [PMID 23649840]; fulvestrant [PMID 31601247]; indometacin [PMID 28628672]; isotretinoin [PMID 20436886].
ZNF532 is affected by methapyrilene [PMID 30157460]; ozone [PMID 32699268]; pentanal [PMID 26079696]; progesterone [PMID 18070364]; sarin [PMID 19522546]; sodium arsenite [PMID 29301061]; trichostatin A [PMID 24935251, 26272509, 27188386]; valproic acid [PMID 19101580, 23179753, 28001369]; volatile organic compound [PMID 32699268].